SAA1
Organism: Homo sapiens
Identifier: P0DJI8
Protein name: Serum amyloid A-1 protein

Regulation collected from pathway and interaction resources:
Signalling regulators without a cited paper, each activates SAA1: CNTF, IL18, IL6, MAPK1, TNF [Wang]
Signalling regulators without a cited paper, each inhibits SAA1: FPR2 [Wang]
NFKB1 complex induces transcription of SAA1 [ExTRI, NTNU.Curated, TFactS, TRRUST; PMID 11278660, 16236134, 23391827, 7686747, 7706280, 8065357]
NFKB1+NFKB2 complex induces transcription of SAA1 [ExTRI, NTNU.Curated, TFactS, TRRUST; PMID 11278660, 16236134, 23391827, 7686747, 7706280, 8065357]
NFKB1+REL complex induces transcription of SAA1 [ExTRI, NTNU.Curated, TFactS, TRRUST; PMID 11278660, 16236134, 23391827, 7686747, 7706280, 8065357]
NFKB1+RELA complex induces transcription of SAA1 [ExTRI, NTNU.Curated, TFactS, TRRUST; PMID 11278660, 16236134, 23391827, 7686747, 7706280, 8065357]
NFKB1+RELB complex induces transcription of SAA1 [ExTRI, NTNU.Curated, TFactS, TRRUST; PMID 11278660, 16236134, 23391827, 7686747, 7706280, 8065357]
NFKB2 complex induces transcription of SAA1 [ExTRI, NTNU.Curated, TFactS, TRRUST; PMID 11278660, 16236134, 23391827, 7686747, 7706280, 8065357]
NFKB2+REL complex induces transcription of SAA1 [ExTRI, NTNU.Curated, TFactS, TRRUST; PMID 11278660, 16236134, 23391827, 7686747, 7706280, 8065357]
NFKB2+RELA complex induces transcription of SAA1 [ExTRI, NTNU.Curated, TFactS, TRRUST; PMID 11278660, 16236134, 23391827, 7686747, 7706280, 8065357]
NFKB2+RELB complex induces transcription of SAA1 [ExTRI, NTNU.Curated, TFactS, TRRUST; PMID 11278660, 16236134, 23391827, 7686747, 7706280, 8065357]
REL complex induces transcription of SAA1 [ExTRI, NTNU.Curated, TFactS, TRRUST; PMID 11278660, 16236134, 23391827, 7686747, 7706280, 8065357]
RELA complex induces transcription of SAA1 [ExTRI, NTNU.Curated, TFactS, TRRUST; PMID 11278660, 16236134, 23391827, 7686747, 7706280, 8065357]
RELA+RELB complex induces transcription of SAA1 [ExTRI, NTNU.Curated, TFactS, TRRUST; PMID 11278660, 16236134, 23391827, 7686747, 7706280, 8065357]
RELB complex induces transcription of SAA1 [ExTRI, NTNU.Curated, TFactS, TRRUST; PMID 11278660, 16236134, 23391827, 7686747, 7706280, 8065357]
REL+RELA complex induces transcription of SAA1 [ExTRI, NTNU.Curated, TFactS, TRRUST; PMID 11278660, 16236134, 23391827, 7686747, 7706280, 8065357]
REL+RELB complex induces transcription of SAA1 [ExTRI, NTNU.Curated, TFactS, TRRUST; PMID 11278660, 16236134, 23391827, 7686747, 7706280, 8065357]
CEBPB (CCAAT/enhancer-binding protein beta) induces transcription of SAA1 [ExTRI, RegNetwork, TFactS, TRED, TRRUST, DoRothEA confidence A; PMID 12410800, 19755416, 8196668]
RELA (Transcription factor p65) induces transcription of SAA1 [ExTRI, HOCOMOCO, NTNU.Curated, TRRUST, DoRothEA confidence C; PMID 16236134, 23391827, 7706280]
STAT3 (Signal transducer and activator of transcription 3) induces transcription of SAA1 [ENCODE-proximal, ExTRI, NTNU.Curated, TFactS, TRRUST, DoRothEA confidence A; PMID 14733913, 16236134, 23391827]
CEBPA (CCAAT/enhancer-binding protein alpha) induces transcription of SAA1 [ARACNe-GTEx, HOCOMOCO, RegNetwork, TFactS, TRED, TRRUST, DoRothEA confidence A; PMID 12410800]
CTNNB1 (Catenin beta-1) induces transcription of SAA1 [TFactS; PMID 12782598]
E2F4 (Transcription factor E2F4) regulates transcription of SAA1 [HTRIdb; PMID 17531812]
NFKB1 (Nuclear factor NF-kappa-B p105 subunit) induces transcription of SAA1 [TFactS, TRRUST, DoRothEA confidence D; PMID 23391827]
YY1 (Transcriptional repressor protein YY1) represses transcription of SAA1 [ExTRI, NTNU.Curated; PMID 8065357]
hsa-miR-660 targets the mRNA of SAA1 [miRTarBase; PMID 31907065]

Intercellular roles and location: extracellular, intracellular, ligand, secreted